Phospholipid metabolism in Tolumonas auensis (strain DSM 9187 / NBRC 110442 / TA 4)

Class: Lipid metabolism

Member: Phosphate acyltransferase, gene plsX (Tola_2195), UniProt C4L8E8, EC 2.3.1.274
  a fatty acyl-[ACP] + phosphate = an acyl phosphate + holo-[ACP] [RHEA:42292]
  Location: Cytoplasm
  Function: Catalyzes the reversible formation of acyl-phosphate (acyl-PO(4)) from acyl-[acyl-carrier-protein] (acyl-ACP). This enzyme utilizes acyl-ACP as fatty acyl donor, but not acyl-CoA.
  Evidence for the pathway: by sequence model
Member: Glycerol-3-phosphate acyltransferase, gene plsY (Tola_2667), UniProt C4LB58, EC 2.3.1.275
  an acyl phosphate + sn-glycerol 3-phosphate = a 1-acyl-sn-glycero-3-phosphate + phosphate [RHEA:34075]
  Location: Cell inner membrane; Multi-pass membrane protein
  Evidence for the pathway: by sequence model
